Pathway figure: Metabolic Regulation Effect and Potential Metabolic Biomarkers of Pre-Treated Delphinidin on Oxidative Damage Induced by Paraquat in A549 Cells
Paper: Metabolic Regulation Effect and Potential Metabolic Biomarkers of Pre-Treated Delphinidin on Oxidative Damage Induced by Paraquat in A549 Cells. Yongli Ye, et al. Foods. 2022 Nov;11(22):3575. PMC9689328, F7

Caption: Metabolic pathway network map of A549 cells treated with (A) PQ and (B) Del. Blue, red, and gray colors represented the downregulated, upregulated and unaffected metabolites, respectively.
